AMP biosynthesis via salvage pathway in Archaeoglobus fulgidus (strain ATCC 49558 / DSM 4304 / JCM 9628 / NBRC 100126 / VC-16)

Class: Purine metabolism

Sub-pathway: AMP from ADP
Step 1 of 1: Adenylate kinase, gene adk (AF_0676), UniProt O29581, EC 2.7.4.3
  AMP + ATP = 2 ADP [RHEA:12973]
  Location: Cytoplasm
  Function: Catalyzes the reversible transfer of the terminal phosphate group between ATP and AMP. Plays an important role in cellular energy homeostasis and in adenine nucleotide metabolism.
  Evidence for the pathway: by sequence model
